Source: MetaCyc pathway diagram

Processes:
1. arachidonate + A(H2) + O2 => H2O + A + 15S-hydroxypentaenoate
   catalysed by: 15-LOX [plasma membrane]
2. 15S-hydroxypentaenoate + O2 => lipoxin A4
   catalysed by: 5-LO
3. O2 + 15S-hydroxypentaenoate => lipoxin B4
   catalysed by: 5-LO
4. O2 + arachidonate => H2O + leukotriene A4
   catalysed by: 5-LO
5. A(H2) + O2 + leukotriene A4 => A + lipoxin A4
   catalysed by: 12-LOX
6. O2 + leukotriene A4 + A(H2) => lipoxin B4 + A
   catalysed by: 12-LOX

The pathway described above is: lipoxin biosynthesis

Identifier: PWY66-392
